Organism: Homo sapiens
Source: miRTarBase
Content: experimentally tested microRNA to target interactions; genes are those of the organism named

Repressed targets with strong evidence (1):
- GPX4 (glutathione peroxidase 4): Luciferase reporter assay, Western blotting, qRT-PCR, RNA pull down assay (site CGGAGGAAGGUCCCAUGGCCUG); PMID 35069876

microRNA: hsa-miR‑15a
